EC 3.5.2.19: streptothricin hydrolase

Reaction catalysed:
- streptothricin F + H2O = streptothricin F acid
Comments:
- The enzyme also catalyzes the hydrolysis of streptothricin-D to streptothricin-D acid.
- The enzyme is responsible for streptothricin resistance in Streptomyces albulus and Streptomyces noursei.
Class: Hydrolases (EC 3.-.-.-) > Acting on carbon-nitrogen bonds, other than peptide bonds (EC 3.5.-.-) > In cyclic amides (EC 3.5.2.-)
Rhea reactions: streptothricin F + H2O = streptothricin F acid (RHEA:28138); streptothricin D + H2O = streptothricin D acid (RHEA:28142)

Swiss-Prot proteins (2 in 1 organisms):
- Streptomyces noursei (Streptomyces albulus): sttH (Q1MW86), sttH (C5NU54)
